Sodium Benzoate
Mus musculus, Comparative Toxicogenomics Database, MeSH D020160

Sodium Benzoate results in increased expression of mRNA:
- Foxp3, Il2ra, Nt5e, Sell, Tgfb1 (PMID 27605008)
- Cntf (PMID 26399250)
- Gdnf (PMID 31119595)
- Th (PMID 34113786)

Sodium Benzoate results in decreased expression of mRNA:
- Gadd45a, Mapk8 (PMID 28229641)

Sodium Benzoate results in increased expression of protein:
- Gdnf (PMID 31119595)
- Th (PMID 34113786)

Sodium Benzoate results in increased phosphorylation of protein:
- Creb1 (PMID 26399250)

Sodium Benzoate results in decreased activity of protein:
- Dao (PMID 36849798)

Interactions in context:
- Sodium Benzoate inhibits the reaction [arsenite results in increased expression of ACTA2 protein] (PMID 38703806)
- Sodium Benzoate inhibits the reaction [Adenine results in increased expression of ADGRE1 mRNA] (PMID 36849798)
- Sodium Benzoate inhibits the reaction [Adenine results in increased expression of AIF1 mRNA] (PMID 36849798)
- Sodium Benzoate inhibits the reaction [amyloid beta-protein (1-42) results in increased expression of ATF2 protein] (PMID 32781134)
- Sodium Benzoate inhibits the reaction [Adenine results in increased expression of CCL2 mRNA] (PMID 36849798)
- Sodium Benzoate inhibits the reaction [Adenine results in increased expression of CD163 mRNA] (PMID 36849798)
- Sodium Benzoate inhibits the reaction [Adenine results in increased expression of CD80 mRNA] (PMID 36849798)
- CREB1 affects the reaction [Sodium Benzoate results in increased expression of CNTF protein] (PMID 26399250)
- Sodium Benzoate promotes the reaction [CREB1 protein binds to CNTF promoter] (PMID 26399250)
- Sodium Benzoate promotes the reaction [CREBBP protein binds to CNTF promoter] (PMID 26399250)
- Sodium Benzoate inhibits the reaction [arsenite results in increased expression of COL1A1 protein] (PMID 38703806)
- Sodium Benzoate inhibits the reaction [arsenite results in increased expression of COL3A1 protein] (PMID 38703806)
- Sodium Benzoate inhibits the reaction [arsenite results in increased expression of CPS1 protein] (PMID 38703806)
- CREB1 protein promotes the reaction [Sodium Benzoate results in increased expression of GDNF mRNA] (PMID 31119595)
- CREB1 protein promotes the reaction [Sodium Benzoate results in increased expression of TH protein] (PMID 34113786)
- N-(2-(4-bromocinnamylamino)ethyl)-5-isoquinolinesulfonamide inhibits the reaction [Sodium Benzoate results in increased phosphorylation of CREB1 protein] (PMID 26399250)
- Sodium Benzoate affects the reaction [Fructose affects the expression of CYP2A4 mRNA] (PMID 39519554)
- Sodium Benzoate affects the reaction [Fructose affects the expression of CYP2A5 mRNA] (PMID 39519554)
- [Sodium Benzoate co-treated with Sorbic Acid] affects the expression of GADD45A mRNA (PMID 28229641)
- Sodium Benzoate affects the reaction [Fructose affects the expression of GBP3 mRNA] (PMID 39519554)
- GDNF protein promotes the reaction [Sodium Benzoate inhibits the reaction [1-Methyl-4-phenyl-1,2,3,6-tetrahydropyridine results in decreased expression of TH protein]] (PMID 31119595)
- Sodium Benzoate inhibits the reaction [1-Methyl-4-phenyl-1,2,3,6-tetrahydropyridine results in decreased expression of GDNF protein] (PMID 31119595)
- Sodium Benzoate inhibits the reaction [amyloid beta-protein (1-42) results in increased expression of GFAP protein] (PMID 32781134)
- Sodium Benzoate inhibits the reaction [amyloid beta-protein (1-42) results in increased expression of GRIN1 protein] (PMID 32781134)
- Sodium Benzoate inhibits the reaction [Adenine results in increased expression of ICAM1 mRNA] (PMID 36849798)
- [Fructose co-treated with Sodium Benzoate] results in increased expression of IFNG protein (PMID 39519554)
- Sodium Benzoate inhibits the reaction [Lipopolysaccharides results in increased secretion of IFNG protein] (PMID 26706697)
- [Fructose co-treated with Sodium Benzoate] results in increased expression of IL17A protein (PMID 39519554)
- Sodium Benzoate inhibits the reaction [Adenine results in increased expression of IL1B mRNA] (PMID 36849798)
- Sodium Benzoate inhibits the reaction [Lipopolysaccharides results in increased secretion of IL6 protein] (PMID 26706697)
- Sodium Benzoate inhibits the reaction [amyloid beta-protein (1-42) results in increased phosphorylation of JUN protein] (PMID 32781134)
- Sodium Benzoate inhibits the reaction [Adenine results in increased expression of LCN2 mRNA] (PMID 36849798)
- Sodium Benzoate inhibits the reaction [1-Methyl-4-phenylpyridinium results in increased activity of LDHA protein] (PMID 34113786)
- Sodium Benzoate inhibits the reaction [Adenine results in increased phosphorylation of MAPK1 protein] (PMID 36849798)
- Sodium Benzoate inhibits the reaction [Adenine results in increased phosphorylation of MAPK3 protein] (PMID 36849798)
- [Sodium Benzoate co-treated with Sorbic Acid] results in increased expression of MAPK8 mRNA (PMID 28229641)
- Sodium Benzoate inhibits the reaction [Adenine results in increased phosphorylation of MAPK8 protein] (PMID 36849798)
- Sodium Benzoate inhibits the reaction [amyloid beta-protein (1-42) results in increased phosphorylation of MAPK8 protein] (PMID 32781134)
- Sodium Benzoate inhibits the reaction [Adenine results in increased expression of MRC1 mRNA] (PMID 36849798)
- Sodium Benzoate inhibits the reaction [Adenine results in increased expression of NOS2 protein] (PMID 36849798)
- Sodium Benzoate affects the reaction [OTC gene mutant form affects the abundance of Hydroxyindoleacetic Acid] (PMID 3374991)
- Sodium Benzoate affects the reaction [OTC gene mutant form affects the metabolism of Glycine] (PMID 3091026)
- Sodium Benzoate affects the reaction [OTC gene mutant form affects the metabolism of Serotonin] (PMID 3374991)
- Sodium Benzoate affects the reaction [OTC gene mutant form results in increased abundance of Ammonium Compounds] (PMID 3374991)
- Sodium Benzoate inhibits the reaction [Adenine results in increased phosphorylation of RELA protein] (PMID 36849798)
- Sodium Benzoate inhibits the reaction [Adenine results in increased expression of RELB mRNA] (PMID 36849798)
- Sodium Benzoate inhibits the reaction [Adenine results in increased expression of RELB protein] (PMID 36849798)
- Sodium Benzoate promotes the reaction [STAT6 protein binds to TGFB1 promoter] (PMID 27605008)
- Sodium Benzoate results in increased phosphorylation of and affects the localization of STAT6 protein (PMID 27605008)
- Sodium Benzoate inhibits the reaction [Adenine results in increased expression of TGFB1 mRNA] (PMID 36849798)
- Sodium Benzoate results in increased expression of and results in increased secretion of TGFB1 protein (PMID 27605008)
- Sodium Benzoate inhibits the reaction [1-Methyl-4-phenyl-1,2,3,6-tetrahydropyridine results in decreased expression of TH protein] (PMID 31119595)
- [Fructose co-treated with Sodium Benzoate] results in increased expression of TNF protein (PMID 39519554)
- Sodium Benzoate inhibits the reaction [Adenine results in increased expression of TNF mRNA] (PMID 36849798)
- Sodium Benzoate inhibits the reaction [amyloid beta-protein (1-42) results in increased expression of TNF protein] (PMID 32781134)
- Sodium Benzoate inhibits the reaction [Lipopolysaccharides results in increased secretion of TNF protein] (PMID 26706697)
- Sodium Benzoate inhibits the reaction [arsenite results in increased expression of VIM protein] (PMID 38703806)

Effects on cell and tissue processes:
- Sodium Benzoate results in decreased acetyl-CoA biosynthetic process, in Cerebrum (PMID 8424807)
- Sodium Benzoate affects acetyl-CoA metabolic process, in Liver (PMID 8581365)
- Sodium Benzoate affects the reaction [OTC protein affects acetyl-CoA metabolic process], in Liver (PMID 8562862)
- Sodium Benzoate inhibits the reaction [OTC gene mutant form affects acetyl-CoA metabolic process], in Liver (PMID 8581365)
- Sodium Benzoate inhibits the reaction [[arsenite affects ammonium homeostasis] which results in increased abundance of Ammonia], in Lung (PMID 38703806)
- Sodium Benzoate inhibits the reaction [[arsenite affects ammonium homeostasis] which results in increased abundance of Ammonia], in Serum (PMID 38703806)
- [Sodium Benzoate results in decreased response to amyloid-beta] which results in decreased amyloid-beta complex, in Hippocampus (PMID 32781134)
- Sodium Benzoate results in decreased ATP biosynthetic process, in Cerebrum (PMID 8424807)
- Sodium Benzoate affects the reaction [OTC protein affects carnitine metabolic process], in Liver (PMID 8562862)
- Sodium Benzoate inhibits the reaction [Lipopolysaccharides results in increased cell population proliferation], in Spleen, Cells, Cultured (PMID 26706697)
- Sodium Benzoate results in decreased coenzyme A biosynthetic process, in Liver (PMID 8424807)
- Sodium Benzoate affects coenzyme A metabolic process, in Liver (PMID 8581365)
- Sodium Benzoate affects coenzyme A metabolic process, in Muscles (PMID 8581365)
- Sodium Benzoate affects the reaction [OTC protein affects coenzyme A metabolic process], in Liver (PMID 8562862)
- Sodium Benzoate inhibits the reaction [OTC gene mutant form affects coenzyme A metabolic process], in Liver (PMID 8581365)
- Sodium Benzoate inhibits the reaction [[arsenite affects collagen metabolic process] which results in increased abundance of Hydroxyproline], in Lung (PMID 38703806)
- Sodium Benzoate inhibits the reaction [[arsenite affects collagen metabolic process] which results in increased abundance of Hydroxyproline], in Serum (PMID 38703806)
- Sodium Benzoate inhibits the reaction [[Adenine affects creatinine metabolic process] which results in increased abundance of Creatinine], in Serum (PMID 36849798)
- Sodium Benzoate results in decreased D-amino-acid oxidase activity, in Kidney (PMID 36849798)
- [Sodium Benzoate results in decreased D-amino-acid oxidase activity] which results in decreased activity of DAO protein, in Kidney (PMID 36849798)
- Sodium Benzoate results in decreased glutamine biosynthetic process, in Cerebrum (PMID 8424807)
- Sodium Benzoate results in decreased glutathione biosynthetic process, in Brain (PMID 29243862)
- Sodium Benzoate results in increased histone modification, in RAW 264.7 Cells (PMID 30154464)
- [Sodium Benzoate results in increased histone modification] which affects peptidyl-lysine modification, in RAW 264.7 Cells (PMID 30154464)
- [Fructose co-treated with Sodium Benzoate] affects intestinal epithelial structure maintenance, in Intestines (PMID 39519554)
- Sodium Benzoate results in increased lipid catabolic process, in Brain (PMID 29243862)
- Sodium Benzoate results in increased locomotory behavior, in Brain, Extremities (PMID 34113786)
- Sodium Benzoate inhibits the reaction [[Adenine results in increased macrophage migration] which results in increased expression of ADGRE1 protein], in Kidney (PMID 36849798)
- Sodium Benzoate inhibits the reaction [amyloid beta-protein (1-42) results in decreased memory] (PMID 32781134)
- Sodium Benzoate results in decreased memory (PMID 29243862)
- GDNF protein promotes the reaction [Sodium Benzoate inhibits the reaction [1-Methyl-4-phenyl-1,2,3,6-tetrahydropyridine results in decreased motor behavior]], in Brain (PMID 31119595)
- Sodium Benzoate affects motor behavior (PMID 29243862)
- Sodium Benzoate inhibits the reaction [1-Methyl-4-phenyl-1,2,3,6-tetrahydropyridine results in decreased motor behavior], in Brain (PMID 31119595)
- Sodium Benzoate results in increased negative regulation of mitotic cell cycle, in Spleen, Cells, Cultured (PMID 26706697)
- Sodium Benzoate inhibits the reaction [[Adenine affects nitric oxide metabolic process] which results in increased abundance of Nitric Oxide], in Kidney (PMID 36849798)
- Sodium Benzoate results in increased positive regulation of dopamine secretion, in Dopaminergic Neurons, Cell Line (PMID 34113786)
- Sodium Benzoate results in increased positive regulation of regulatory T cell differentiation, in Spleen, T-Lymphocytes, Regulatory, Cells, Cultured (PMID 27605008)
- GDNF protein promotes the reaction [Sodium Benzoate inhibits the reaction [1-Methyl-4-phenyl-1,2,3,6-tetrahydropyridine results in decreased regulation of grooming behavior]], in Brain (PMID 31119595)
- Sodium Benzoate inhibits the reaction [1-Methyl-4-phenyl-1,2,3,6-tetrahydropyridine results in decreased regulation of grooming behavior], in Brain (PMID 31119595)
- Sodium Benzoate results in decreased response to amyloid-beta, in Hippocampus (PMID 32781134)
- Sodium Benzoate inhibits the reaction [[Adenine results in increased activity of RELB protein] which results in increased sequence-specific DNA binding], in Kidney (PMID 36849798)
